MNXR147907: R02905

Reaction: hn (MNXM162292) + Rhodopsin (MNXM734358) = Bathorhodopsin (MNXM735302)
Not balanced or not checked.
Compounds:
- hn (MNXM162292; keggC:C00205)
- Rhodopsin (MNXM734358; seedM:cpd11750), C20H28*, charge 0, SMILES [*]=C/C=C(C)/C=C\C=C(C)\C=C\C1=C(C)CCCC1(C)C
- Bathorhodopsin (MNXM735302; seedM:cpd03510), C20H28*, charge 0, SMILES [*]=C/C=C(C)/C=C/C=C(C)/C=C/C1=C(C)CCCC1(C)C

The same reaction in each source database:
- ModelSEED rxn11969 (R02905): hn + Rhodopsin = Bathorhodopsin
